2-Oxo-glutaric acid + L-Phenylalanine = L-Glutamic acid + Phenyl-pyruvic acid ( Phenylalanine degradation )
Source: INOH, through Pathway Commons. Organism: Homo sapiens.
Genes (3): GOT1, GOT2, TAT
Small molecules (4): 2-Oxo-glutaric acid; L-glutamic acid; L-phenylalanine; Phenyl-pyruvic acid
The pairs below are inferred automatically from reactions and complexes. Any citations are for those, not for the pair itself. Where INOH names a whole class, such as kinases, every member is listed, tested or not.

Relations between its molecules:
- Each of 2-Oxo-glutaric acid, Phenyl-pyruvic acid, L-glutamic acid, L-phenylalanine is consumed under control of GOT1, GOT2, TAT.
- Each of 2-Oxo-glutaric acid, L-phenylalanine is used to produce L-glutamic acid, Phenyl-pyruvic acid.
- Each of Phenyl-pyruvic acid, L-glutamic acid is used to produce 2-Oxo-glutaric acid, L-phenylalanine.
- Each of GOT1, GOT2, TAT controls production of 2-Oxo-glutaric acid, L-glutamic acid, L-phenylalanine, Phenyl-pyruvic acid.
- 2-Oxo-glutaric acid reacts with L-phenylalanine.
- Phenyl-pyruvic acid reacts with L-glutamic acid.